One subsystem of iLB1027_lipid, a genome-scale metabolic model of Phaeodactylum tricornutum CCAP 1055/1: 3 reactions and 4 genes.

- 2-Hydroxyglutarate + FAD -> 2-Oxoglutarate + FADH2 in the mitochondria. Hydroxyglutarate dehydrogenase, ferrocytochrome c dependent, encoded by D-LCR.
- 2-Hydroxyglutarate + NAD+ <-> 2-Oxoglutarate + H+ + NADH in the mitochondria. Alpha ketoglutarate reductase; NAD dependent, encoded by PHATRDRAFT_45592 or PHATRDRAFT_27166.
- Acetoacetate + Succinyl-CoA <-> Acetoacetyl-CoA + Succinate in the mitochondria. 3-oxoacid CoA-transferase (EC 2.8.3.5), encoded by SKT1.

Subsystem: Butanoate metabolism